Reaction: H+ + NADPH + O2 + syn-[3'-D]Columbianetin <-> Unknown + NADP+ + syn-[3'-D](anti-3'-Hydroxy)-columbianetin (SABIO-RK)

Pastinaca sativa: angelicin synthase (EC 1.14.14.148), CYP71AJ4 (C0SJS3). Source: Isolation and functional characterization of CYP71AJ4 encoding for the first P450 monooxygenase of angular furanocoumarin biosynthesis (PMID 19098286).
  - syn-[3'-D]Columbianetin + O2 + NADPH + H+ => NADP+ + Unknown + syn-[3'-D](anti-3'-Hydroxy)-columbianetin; tissue leaf